A compound

[Properties]
Formula: C14H10O2
Exact mass: 210.0681
Mol weight: 210.23

[Reactions]
Anthracene-9,10-dihydrodiol <=> this compound + 2 H+ (R07688, EC 1.1.-.-)
this compound <=> Anthraquinone + 2 H+ (R07689)

[Pathways]
Polycyclic aromatic hydrocarbon degradation (map00624)
Microbial metabolism in diverse environments (map01120)

This compound is 9,10-Dihydroxyanthracene.
KEGG compound C16206
Also called: 9,10-Anthracenediol

[Cross-references]
CAS: 4981-66-2
PubChem: 47205514
NIKKAJI: J11.015I
